Variant: NCAPH mutation
KEGG variant 23397v1, Homo sapiens
Type: Loss of function
Gene: NCAPH  condensin complex subunit 2 isoform 1

Variations:
mutations; OmimVar: 602332

Networks:
Chromosome cohesion and segregation (nt06512)

Diseases:
Primary microcephaly (H00269)

References:
Martin CA et al. Mutations in genes encoding condensin complex proteins cause microcephaly through decatenation failure at mitosis. Genes Dev 30:2158-2172 (2016) doi:10.1101/gad.286351.116
